A glycan

Properties:
- Mass: 3452.2
- Composition: (Gal)6 (GlcNAc)9 (LFuc)1 (Man)3

This glycan is (Gal)6 (GlcNAc)9 (LFuc)1 (Man)3.
KEGG glycan G04225

Cross-references:
- CCSD
- GlyTouCan: G52216BO
- JCGGDB: JCGG-STR010789
